ZSCAN9
Organism: Homo sapiens
Identifier: O15535
Protein name: Zinc finger and SCAN domain-containing protein 9

Regulation collected from pathway and interaction resources:
- MYC (Myc proto-oncogene protein) induces transcription of ZSCAN9 [DoRothEA-A, HTRI, HTRIdb, RegNetwork, TRED, DoRothEA confidence A; PMID 12747840]
- Binding partners, no direction known: LMO3 [HuRI, IntAct; PMID 32296183, 32814053]; SRPK2 [HuRI, IntAct; PMID 25416956, 32296183]; ZNF446 [HINT, HPRD, HuRI, IntAct, SPIKE; PMID 33961781, 16189514, 20211142, 25416956, 31515488, 32296183, 17145710]

Intercellular roles and location: intracellular